Organism: Saccharomyces cerevisiae S288C
Source: CYC2008 curated catalogue

Subunits:
CUS1
CUS2
HSH155
HSH49
IST3
LEA1
MSL1
PRP11
PRP21
PRP9
RSE1
SMB1
SMD1
SMD2
SMD3
SME1
SMX2
SMX3

Method: Affinity Capture-MS
References: PMID 11804584

Complex: U2 snRNP complex